A drug

[Properties]
Formula: C16H13N2O3. C6H15N2O2
Exact mass: 428.206
Mol weight: 428.4815

[Efficacy]
Anti-inflammatory

[Class]
Anti-inflammatory
DG01504  Nonsteroidal anti-inflammatory drug (NSAID)
DG01906  Anti-inflammatory drug, acetic acid derivatives

The drug described above: Bendazac lysine (BAN)
KEGG drug D07503
Also called: Bendalina (TN)

[Classification]
Anatomical Therapeutic Chemical (ATC) classification > M MUSCULO-SKELETAL SYSTEM > M02 TOPICAL PRODUCTS FOR JOINT AND MUSCULAR PAIN > M02A TOPICAL PRODUCTS FOR JOINT AND MUSCULAR PAIN > M02AA Antiinflammatory preparations, non-steroids for topical use > M02AA11 Bendazac
Anatomical Therapeutic Chemical (ATC) classification > S SENSORY ORGANS > S01 OPHTHALMOLOGICALS > S01B ANTIINFLAMMATORY AGENTS > S01BC Antiinflammatory agents, non-steroids > S01BC07 Bendazac
Drug groups > Anti-inflammatory > DG01504  Nonsteroidal anti-inflammatory drug (NSAID) > DG01906  Anti-inflammatory drug, acetic acid derivatives > DG00765  Bendazac

[Comment]
Acetic acid derivative
ATC code: M02AA11 S01BC07
Chemical structure group: DG00765
Product (DG00765): D01594<JP>

[Cross-references]
CAS: 81919-14-4
PubChem: 51091828
LigandBox: D07503
NIKKAJI: J472.915C
